Ortholog: taxane 9alpha-hydroxylase
KEGG ortholog K27503
Symbol: CYP725A22
EC: 1.14.14.185

Reactions catalysed
5,20-Epoxytaxa-11-en-4alpha-yl acetate + [Reduced NADPH---hemoprotein reductase] + Oxygen <=> 5,20-Epoxy-9alpha-hydroxytaxa-11-en-4alpha-yl acetate + [Oxidized NADPH---hemoprotein reductase] + H2O (R13550)
5alpha,10beta-Diacetoxytaxa-4(20),11-dien-13alpha-ol + [Reduced NADPH---hemoprotein reductase] + Oxygen <=> 5alpha,10beta-Diacetoxytaxa-4(20),11-dien-9alpha,13alpha-diol + [Oxidized NADPH---hemoprotein reductase] + H2O (R13833)

Pathways
Diterpenoid biosynthesis (map00904)
Metabolic pathways (map01100)
Biosynthesis of secondary metabolites (map01110)

Functional classification
KEGG Orthology (KO) > Brite Hierarchies > Protein families: metabolism > Cytochrome P450
Enzymes > 1. Oxidoreductases > 1.14  Acting on paired donors, with incorporation or reduction of molecular oxygen > 1.14.14  With reduced flavin or flavoprotein as one donor, and incorporation of one atom of oxygen into the other donor > 1.14.14.185  taxane 9alpha-hydroxylase
Cytochrome P450 > Cytochrome P450, plant type > CYP725 family

References
Liao W et al. Transcriptome Assembly and Systematic Identification of Novel Cytochrome P450s in Taxus chinensis. Front Plant Sci 8:1468 (2017) doi:10.3389/fpls.2017.01468
Zhang Y et al. Synthetic biology identifies the minimal gene set required for paclitaxel biosynthesis in a plant chassis. Mol Plant 16:1951-1961 (2023) doi:10.1016/j.molp.2023.10.016
